Enzyme: cis-p-coumarate glucosyltransferase
EC 2.4.1.209
Class: Transferases > Glycosyltransferases > Hexosyltransferases
Systematic name: UDP-glucose:cis-p-coumarate beta-D-glucosyltransferase

Reaction:
UDP-glucose + cis-p-coumarate = 4'-O-beta-D-glucosyl-cis-p-coumarate + UDP

Reactions in KEGG:
UDP-glucose + cis-p-Coumarate <=> 4'-O-beta-D-Glucosyl-cis-p-coumarate + UDP (R05324)

Substrates:
UDP-glucose; cis-p-coumarate

Products:
4'-O-beta-D-glucosyl-cis-p-coumarate; UDP

Comment:
cis-Caffeic acid also serves as a glucosyl acceptor with the enzyme from Sphagnum fallax kinggr. The corresponding trans-isomers are not substrates.

History:
EC 2.4.1.209 created 2000

References:
Rasmussen S and Rudolph H. Isolation, purification and characterization of UDP-glucose:cis-p-coumaric acid-beta-D-glucosyltransferase from Sphagnum fallax. Phytochemistry 46:449-453 (1997)
